Nicotine + CO2 + H+ <=> 1-Methylpyrrolinium + Nicotinate
KEGG reaction R02861

Equation:
Nicotine + CO2 + H+ <=> 1-Methylpyrrolinium + Nicotinate

Compounds:
* CO2 (C00011, CO2)
* H+ (C00080, H)
* Nicotinate (C00253, C6H5NO2)
* Nicotine (C00745, C10H14N2)
* 1-Methylpyrrolinium (C06178, C5H10N)

Substrate-product pairs:
* Nicotine / 1-Methylpyrrolinium (RC00794)
* Nicotinate / Nicotine (RC02875)

Pathways:
* Nicotinate and nicotinamide metabolism (map00760)
* Tropane, piperidine and pyridine alkaloid biosynthesis (map00960)
* Metabolic pathways (map01100)
* Biosynthesis of secondary metabolites (map01110)
* Microbial metabolism in diverse environments (map01120)

Comment:
* nicotine synthase
* multi-step reaction
* incomplete reaction (requiring NADPH and oxygen)
